Possible Mus musculus genes, matched automatically to the figure's text: H20, oh, Ssb

Caption: Mechanisms of cell damage induced by ionizing radiation (IR). Radiation can either damage DNA directly or cause oxidative damage to DNA through oxygen free radicals produced by ionizing water molecules, leading to cell death. Damage-associated molecular pattern molecules (DAMPs) will be released after cell damage or death, which activates macrophages and other antigen-presenting cells and enhances inflammatory and immune responses (IMR). Moreover, IMR and reactive oxygen species (ROS) can interact to change the cochlea microenvironment and induce cell death through p53 and mitogen-activated protein kinase (MAPK) signaling pathways. DDR/R: DNA damage response and repair reactions pathway; EC: endothelial cells; IHC: inner hair cells; OHC: outer hair cells; SG: spiral ganglion; MMP: mitochondrial membrane potential; DSB: double-strand breaks; SSB: single-strand breaks.
Paper: Mechanism and Protection of Radiotherapy Induced Sensorineural Hearing Loss for Head and Neck Cancer. Wenxia Shi, et al. Biomed Res Int. 2021;2021:3548706. PMC8714384, F2
Pathway figure: Mechanism and Protection of Radiotherapy Induced Sensorineural Hearing Loss for Head and Neck Cancer
